DTTP biosynthesis in Streptococcus sanguinis (strain SK36)

Class: Pyrimidine metabolism

Member: Thymidylate synthase, gene thyA (SSA_1091), UniProt A3CMU9, EC 2.1.1.45
  dUMP + (6R)-5,10-methylene-5,6,7,8-tetrahydrofolate = 7,8-dihydrofolate + dTMP [RHEA:12104]
  Location: Cytoplasm
  Function: Catalyzes the reductive methylation of 2'-deoxyuridine-5'-monophosphate (dUMP) to 2'-deoxythymidine-5'-monophosphate (dTMP) while utilizing 5,10-methylenetetrahydrofolate (mTHF) as the methyl donor and reductant in the reaction, yielding dihydrofolate (DHF) as a by-product. This enzymatic reaction provides an intracellular de novo source of dTMP, an essential precursor for DNA biosynthesis.
  Evidence for the pathway: by sequence model
